An enzyme

[Reaction]
2-oxoglutarate + [dihydrolipoyllysine-residue succinyltransferase] lipoyllysine = [dihydrolipoyllysine-residue succinyltransferase] S-succinyldihydrolipoyllysine + CO2

[Reactions in KEGG]
2-Oxoglutarate + Thiamin diphosphate <=> 3-Carboxy-1-hydroxypropyl-ThPP + CO2 (R00621)
3-Carboxy-1-hydroxypropyl-ThPP + Enzyme N6-(lipoyl)lysine <=> [Dihydrolipoyllysine-residue succinyltransferase] S-succinyldihydrolipoyllysine + Thiamin diphosphate (R03316)
2-Oxoglutarate + Enzyme N6-(lipoyl)lysine <=> [Dihydrolipoyllysine-residue succinyltransferase] S-succinyldihydrolipoyllysine + CO2 (R01700)

[Substrates]
2-oxoglutarate; [dihydrolipoyllysine-residue succinyltransferase] lipoyllysine

[Products]
[dihydrolipoyllysine-residue succinyltransferase] S-succinyldihydrolipoyllysine; CO2

[Pathways]
Citrate cycle (TCA cycle) (map00020)
Lipoic acid metabolism (map00785)
Metabolic pathways (map01100)
Biosynthesis of secondary metabolites (map01110)
Microbial metabolism in diverse environments (map01120)

Name of this enzyme: oxoglutarate dehydrogenase (succinyl-transferring)
EC 1.2.4.2
Class: Oxidoreductases > Acting on the aldehyde or oxo group of donors > With a disulfide as acceptor
Systematic name: 2-oxoglutarate:[dihydrolipoyllysine-residue succinyltransferase]-lipoyllysine 2-oxidoreductase (decarboxylating, acceptor-succinylating)
Also called: 2-ketoglutarate dehydrogenase; 2-oxoglutarate dehydrogenase; 2-oxoglutarate: lipoate oxidoreductase; 2-oxoglutarate:lipoamide 2-oxidoreductase (decarboxylating and acceptor-succinylating); alpha-ketoglutarate dehydrogenase; alphaketoglutaric acid dehydrogenase; alpha-ketoglutaric dehydrogenase; alpha-oxoglutarate dehydrogenase; AKGDH; OGDC; ketoglutaric dehydrogenase; oxoglutarate decarboxylase (misleading); oxoglutarate dehydrogenase; oxoglutarate dehydrogenase (lipoamide)

[Comment]
Contains thiamine diphosphate. It is a component of the multienzyme 2-oxoglutarate dehydrogenase complex, EC 1.2.1.105, in which multiple copies of it are bound to a core of molecules of EC 2.3.1.61, dihydrolipoyllysine-residue succinyltransferase, which also binds multiple copies of EC 1.8.1.4, dihydrolipoyl dehydrogenase. It does not act on free lipoamide or lipoyllysine, but only on the lipoyllysine residue in EC 2.3.1.61.

[Orthologs]
multifunctional 2-oxoglutarate metabolism enzyme (kgd, K01616)
2-oxoglutarate dehydrogenase E1 component (OGDH, sucA, K00164): human OGDH, OGDHL; budding yeast KGD1; Arabidopsis AT3G55410, AT5G65750; E. coli sucA

[History]
EC 1.2.4.2 created 1961, modified 1980, modified 1986, modified 2003

[References]
MASSEY V. The composition of the ketoglutarate dehydrogenase complex. Biochim Biophys Acta 38:447-60 (1960) PMID:14422131
OCHOA S. Enzymic mechanisms in the citric acid cycle. Adv Enzymol Relat Subj Biochem 15:183-270 (1954) PMID:13158180
SANADI DR et al. Studies on alpha-ketoglutaric oxidase.  II.  Purification and properties. J Biol Chem 197:851-62 (1952) PMID:12981117
Perham RN. Swinging arms and swinging domains in multifunctional enzymes: catalytic machines for multistep reactions. Annu Rev Biochem 69:961-1004 (2000) PMID:10966480
